MNXR150380: sucrose synthase

Reaction: sucrose (MNXM1104180) + H(+) (MNXM1) + ADP (MNXM40333) = ADP-alpha-D-glucose (MNXM1105977) + keto-D-fructose (MNXM1363863)
Mass and charge balanced.
Compounds:
- sucrose (MNXM1104180; chebi:17992), C12H22O11, charge 0, SMILES OC[C@H]1O[C@@](CO)(O[C@H]2O[C@H](CO)[C@@H](O)[C@H](O)[C@H]2O)[C@@H](O)[C@@H]1O
- H(+) (MNXM1; mnx:PROTON), H, charge 1, SMILES [H+]
- ADP (MNXM40333; chebi:456216), C10H12N5O10P2, charge -3, SMILES NC1=NC=NC2=C1N=CN2[C@@H]1O[C@H](COP(=O)([O-])OP(=O)([O-])[O-])[C@@H](O)[C@H]1O
- ADP-alpha-D-glucose (MNXM1105977; chebi:57498), C16H23N5O15P2, charge -2, SMILES NC1=NC=NC2=C1N=CN2[C@@H]1O[C@H](COP(=O)([O-])OP(=O)([O-])O[C@H]2O[C@H](CO)[C@@H](O)[C@H](O)[C@H]2O)[C@@H](O)[C@H]1O
- keto-D-fructose (MNXM1363863; chebi:48095), C6H12O6, charge 0, SMILES O=C(CO)[C@@H](O)[C@H](O)[C@H](O)CO
EC numbers: 2.4.1.13 (sucrose synthase)

The same reaction in each source database:
- SABIO-RK 12731: ADP + Sucrose = D-Fructose + ADP alpha-D-glucoside
